hsa-miR-1271-5p
Homo sapiens, miRTarBase

Content: experimentally tested microRNA to target interactions; genes are those of the organism named

Repressed targets with strong evidence (5):
- AQP5 (aquaporin 5): Luciferase reporter assay, Western blotting, Immunoprecipitaion (IP), qRT-PCR; PMID 33760167
- CCNG1 (cyclin G1): Luciferase reporter assay, Western blot; PMID 26477861
- FOXO1 (forkhead box O1): Luciferase reporter assay, Western blotting, qRT-PCR, Immunofluorescence, ChIP-seq, Flow cytometry (site ACUGAACUUG.....GUGCCAAA); PMID 36298739
- FOXQ1 (forkhead box Q1): Luciferase reporter assay, qRT-PCR, Western blot (site 5'GACCGAUGCUUCACUGUGCCAAA3'); PMID 26159618
- GPC3 (glypican 3): Western blot; PMID 22865282

Weak evidence from CLASH, PMID 23622248 (1):
IGF2R

Weak evidence from HITS-CLIP, PMID 19536157 (3):
CTSB, MIPOL1, WDR33

Weak evidence from HITS-CLIP, PMID 23313552 (6):
- ABHD14A-ACY1 (ABHD14A-ACY1 readthrough)
- ACY1 (aminoacylase 1)
- BRWD1 (bromodomain and WD repeat domain containing 1)
- USP5 (ubiquitin specific peptidase 5)
- ZFAND1 (zinc finger AN1-type containing 1)
- ZNF185 (zinc finger protein 185 with LIM domain)

Weak evidence from HITS-CLIP, PMID 23824327 (13):
ANKRD36, ASH1L, CPE, EIF4EBP2, EXOSC2, GABRB1, GID4, KDM5A, NOTCH2, NPTX1, PAK4, STK17B, TRAPPC3L

Weak evidence from HITS-CLIP, PMID 27418678 (1):
- LRTM1 (leucine rich repeat transmembrane protein 1)

Weak evidence from HITS-CLIP, PMID 28735896 (2):
PFKFB3 RGS2

Weak evidence from PAR-CLIP, PMID 20371350 (7):
- GINM1 (glycosylated integral membrane protein 1)
- NUP50 (nucleoporin 50)
- SPIN4 (spindlin family member 4)
- SYNGR2 (synaptogyrin 2)
- TMEM170B (transmembrane protein 170B)
- TNFRSF10A (TNF receptor superfamily member 10a)
- TUBD1 (tubulin delta 1)

Weak evidence from PAR-CLIP, PMID 21572407 (11):
CRAMP1 DDAH1 HOXA5 HOXA9 IGF1R MAP3K3 MIGA1 MORF4L1 NUP43 PPP1R12A RECK

Weak evidence from PAR-CLIP, PMID 22012620 (6):
- MALT1 (MALT1 paracaspase)
- TRIM71 (tripartite motif containing 71)
- TNRC6A (trinucleotide repeat containing adaptor 6A)
- PODXL (podocalyxin like)
- SYNM (synemin)
- UBE2D4 (ubiquitin conjugating enzyme E2 D4)

Weak evidence from PAR-CLIP, PMID 23446348 (3):
- RPL7L1 (ribosomal protein L7 like 1)
- RPS23 (ribosomal protein S23)
- SESN2 (sestrin 2)

Weak evidence from PAR-CLIP, PMID 23592263 (12):
ATXN1L CCL22 CCND1 CWC25 EFHD2 GPR156 PITPNM3 PPP1R11 SERPINH1 SIN3B SLC25A25 STOML3

Weak evidence from PAR-CLIP, PMID 24398324 (7):
ACER2, PFN1, SPPL2A, CASTOR2, EVI5, TSKU, MBD4

Weak evidence from PAR-CLIP, PMID 26701625 (6):
- S100A16 (S100 calcium binding protein A16)
- CSNK1D (casein kinase 1 delta)
- ZFP36L1 (ZFP36 like 1 zinc finger CCCH-type)
- NFIC (nuclear factor I C)
- ATP8A2 (ATPase phospholipid transporting 8A2)
- SH3BGRL3 (SH3 domain binding glutamate rich protein like 3)

Weak evidence from PAR-CLIP, PMID 27292025 (2):
- IL31RA (interleukin 31 receptor A)
- LOX (lysyl oxidase)
